Pathway: pyruvate metabolism
Organism: Saccharomyces cerevisiae (strain ATCC 204508 / S288c) (Baker's yeast)

Class: Carbohydrate metabolism

Member: Acetyl-coenzyme A synthetase 2, gene ACS2 (YLR153C), UniProt P52910, EC 6.2.1.1
  acetate + ATP + CoA = acetyl-CoA + AMP + diphosphate [RHEA:23176] PMID:8910545
  Location: Cytoplasm. Nucleus
